Contributions of the Pa in psychiatric disorders
Contributions of the paraventricular thalamic nucleus in the regulation of stress, motivation, and mood. David T. Hsu, et al. Front Behav Neurosci. 2014;8:73. PMC3949320, F2

Contributions of the Pa in psychiatric disorders. Rodent studies suggest a role for the Pa in anxiety, drug relapse, and regulating the effects of chronic stress. (A) Orexin (ORX) projections from the hypothalamus to the Pa regulate fear and anxiety-like behavior through the central nucleus of the amygdala (CeA), and bed nucleus of the stria terminalis (BNST). (B) In a pathway for drug relapse, ORX and cocaine- and amphetamine-related transcript (CART) from the hypothalamus, and contextual cues from the subiculum project to the Pa. In turn, the Pa regulates dopamine (DA) efflux in the nucleus accumbens shell (NAccSh) and drug-seeking behavior. (C) Via the CeA and BNST, the Pa has been shown to be an important regulator of the hypothalamic-pituitary-adrenal (HPA) axis during chronic stress. A few studies in rodent models of depression have shown involvement of the Pa, however its specific role in depressive-like behavior remains to be determined. The role of the Pa in regulating chronic stress may also influence (A) and (B). There is likely significant overlap between the pathways for these disorders, which are highly comorbid, and are exacerbated by severe or chronic stress. MDD, major depressive disorder; sgACC, subgenual anterior cingulate cortex.
